Regulon: SO0734 regulon
Organism: Shewanella putrefaciens CN-32
Source: RegPrecise 3
Regulator type: Transcription factor
Regulation mode: repressor
Size: 2 genes in 1 operons
Method: comparative genomics reconstruction; positions are relative to the first gene's start codon
Regulator family: PadR
Regulator locus tag: Sputcn32_0690
Regulog: SO0734 - Shewanellaceae

Regulated operons:
- SO0734-SO0735. Site: TTACTGTGTG-(11)-TTGCTGTGTG at -61 (score 10.4). Genes: SO0734 (Sputcn32_0690): Transcriptional regulator, PadR family; SO0735 (Sputcn32_0691): hypothetical inner membrane protein.
